Organism: Homo sapiens

## Subunits
Bone morphogenetic protein 4 (BMP4, UniProt P12644). Induces cartilage and bone formation. Also act in mesoderm induction, tooth development, limb formation and fracture repair. Acts in concert with PTHLH/PTHRP to stimulate ductal outgrowth during embryonic mammary development and to inhibit hair follicle induction (By similarity).
Twisted gastrulation protein homolog 1 (TWSG1, UniProt Q9GZX9). May be involved in dorsoventral axis formation. Seems to antagonize BMP signaling by forming ternary complexes with CHRD and BMPs, thereby preventing BMPs from binding to their receptors. In addition to the anti-BMP function, also has pro-BMP activity, partly mediated by cleavage and degradation of CHRD, which releases BMPs from ternary complexes. May be an important modulator of BMP-regulated cartilage development and chondrocyte differentiation. May play a role in thymocyte development (By similarity).

Enzyme or complex: BMP4-TWSG1 complex